MNXR200220: alpha-L-rhamnosyl-(1->4)-beta-D-glucuronate lyase

Reaction: an alpha-L-rhamnose-(1->4)-beta-D-glucuronide = a 4-deoxy-alpha-L-threo-hex-4-enopyranuronoside + alpha-L-rhamnose
Not balanced or not checked.
Compounds:
- an alpha-L-rhamnose-(1->4)-beta-D-glucuronide (MNXM1562778; metacycM:CPD-26274), C12H18O11*, charge -1, SMILES [*]O[C@@H]1O[C@H](C(=O)[O-])[C@@H](O[C@@H]2O[C@@H](C)[C@H](O)[C@@H](O)[C@H]2O)[C@H](O)[C@H]1O
- a 4-deoxy-alpha-L-threo-hex-4-enopyranuronoside (MNXM16878; metacycM:CPD-12985), C6H6O6*, charge -1, SMILES [*]O[C@@H]1OC(C(=O)[O-])=C[C@H](O)[C@H]1O
- alpha-L-rhamnose (MNXM3536; chebi:27907), C6H12O5, charge 0, SMILES C[C@@H]1O[C@@H](O)[C@H](O)[C@H](O)[C@H]1O
EC numbers: 4.2.2.28 (alpha-L-rhamnosyl-(1->4)-beta-D-glucuronate lyase)

The same reaction in each source database:
- MetaCyc RXN-23707: an alpha-L-rhamnose-(1->4)-beta-D-glucuronide => alpha-L-rhamnopyranose + a 4-deoxy-alpha-L-threo-hex-4-enopyranuronoside
